MT1F (Homo sapiens): relations recorded in Comparative Toxicogenomics Database
This database curates links between chemicals and genes. Its gene-to-gene pairs are inferred by rule, often only because both genes are linked to the same chemical, so the cited papers may not show a direct effect.

MT1F has its expression controlled by GPER1 [PMID 19153601]; NOG [PMID 27188386].
MT1F is affected by (-)-demecolcine [PMID 23649840]; 17beta-estradiol [PMID 19153601, 19619570, 20106945, 21632981, 23019147]; 2,2',4,4',5,5'-hexachlorobiphenyl [PMID 20638727]; 2,3,7,8-tetrachlorodibenzodioxine [PMID 11489354, 19619570, 20106945, 21632981]; 4-(N-nitrosomethylamino)-1-(3-pyridyl)butan-1-one [PMID 19038236]; 4-phenylbutyric acid [PMID 14583596]; 5-aza-2'-deoxycytidine [PMID 23300844]; Arsenic [PMID 26472158, 32525701]; Arsenic Trioxide [PMID 19128835, 19417148, 22521957, 22555517, 23824090, 24356939 and 2 more]; BKM120 [PMID 36139627]; CGP 52608 [PMID 28238834]; CH-223191 [PMID 28655636]; Copper [PMID 2830259, 20971185, 24690739, 25167922, 35027733]; Delta(9)-tetrahydrocannabinol [PMID 26504004]; Gold [PMID 25523186]; N(alpha)-methyl-L-tryptophan [PMID 31054353]; N-Nitrosopyrrolidine [PMID 32234424]; N-acetyl-L-cysteine [PMID 18723479, 29408318]; O-methyleugenol [PMID 32234424]; Salinomycin [PMID 22215106]; Silver [PMID 24974767, 26014281, 26551752, 27180073, 28959546]; Tolmetin glucuronide [PMID 26528891]; Vincristine [PMID 23649840]; Zinc deficiency [PMID 2830259, 15226459, 16870260, 17590860, 18593933]; afimoxifene [PMID 19153601].
MT1F is affected by all-trans-retinoic acid [PMID 33167477]; amiodarone [PMID 19774075, 36586010]; arsenite(3-) [PMID 32406909]; avobenzone [PMID 31016361]; azaspiracid [PMID 28939011]; bathocuproine disulfonic acid [PMID 15477007]; benzo[a]pyrene [PMID 20064835, 20106945, 22316170, 32234424]; beta-naphthoflavone [PMID 32151702, 32858204]; bisphenol A [PMID 27685785, 30903817]; butan-1-ol [PMID 29432896]; butanal [PMID 26079696]; cadmium atom [PMID 2830259, 15952643, 16439709, 16827180, 22562489, 24376830 and 5 more]; cadmium dichloride [PMID 19426795, 26314618, 26472158, 26472689, 29408318, 30998937 and 1 more]; cadmium sulfate [PMID 21783983]; cannabidiol [PMID 26504004, 33244087]; cisplatin [PMID 23300844, 27392435]; copper(II) chloride [PMID 17211630, 19789329]; copper(II) oxide [PMID 22077320]; copper(II) sulfate [PMID 16283523, 19549813]; cyclosporin A [PMID 20106945, 25562108, 27989131]; disodium selenite [PMID 18175754]; disulfiram [PMID 19789329, 24690739]; dorsomorphin [PMID 27188386]; elesclomol [PMID 18723479]; entinostat [PMID 27188386].
MT1F is affected by fonofos [PMID 22847954]; hexadecanoic acid [PMID 17658692]; lead diacetate [PMID 22839698]; leflunomide [PMID 28988120]; lipopolysaccharide [PMID 28070326]; mercury dibromide [PMID 26272509, 27188386]; methylisothiazolinone [PMID 31629900]; methylmercury chloride [PMID 28001369]; motexafin gadolinium [PMID 15867382, 16357179]; nickel atom [PMID 24768652, 25583101]; nickel sulfate [PMID 16780908, 22714537]; niclosamide [PMID 28284560]; organoselenium compound [PMID 25167922]; p-chloromercuribenzoic acid [PMID 26272509, 27188386]; paracetamol [PMID 29067470]; parathion [PMID 22847954]; pentanal [PMID 26079696]; phenylmercury acetate [PMID 26272509, 27188386]; piroxicam [PMID 21858171]; progesterone [PMID 21795739]; prothioconazole [PMID 35048155]; pyrrolidine dithiocarbamate [PMID 15477007]; quinolin-8-ol [PMID 21632981]; silicon dioxide [PMID 25895662]; silver molecular entity [PMID 32447489].
MT1F is affected by silver(1+) nitrate [PMID 22831968]; sodium arsenite [PMID 24516582, 26472158, 29408318, 36586010]; sodium dodecyl sulfate [PMID 31734321]; sotorasib [PMID 36139627]; sulindac sulfide [PMID 16184548]; sunitinib [PMID 31533062]; temozolomide [PMID 31758290]; terbufos [PMID 22847954]; trametinib [PMID 36139627]; urethane [PMID 28818685]; valproic acid [PMID 19101580, 23179753, 23527032, 24383497, 25192806, 25979313 and 3 more]; vorinostat [PMID 27188386]; zinc acetate [PMID 16357179]; zinc dichloride [PMID 16870260, 35027733]; zinc sulfate [PMID 15226459, 16330358, 22722935]; ziram [PMID 32870474].
MT1F is in a complex with RORA.